1-deoxy-D-xylulose 5-phosphate biosynthesis in Helicobacter pylori (strain DSM 105292 / G27)

Class: Metabolic intermediate biosynthesis

Sub-pathway: 1-deoxy-D-xylulose 5-phosphate from D-glyceraldehyde 3-phosphate and pyruvate
Step 1 of 1: 1-deoxy-D-xylulose-5-phosphate synthase, gene dxs (HPG27_331), UniProt B5ZAB7, EC 2.2.1.7
  D-glyceraldehyde 3-phosphate + pyruvate + H(+) = 1-deoxy-D-xylulose 5-phosphate + CO2 [RHEA:12605]
  Cofactors: Mg(2+), thiamine diphosphate
  Function: Catalyzes the acyloin condensation reaction between C atoms 2 and 3 of pyruvate and glyceraldehyde 3-phosphate to yield 1-deoxy-D-xylulose-5-phosphate (DXP).
  Evidence for the pathway: by sequence model
